Chlorpromazine
Chilo suppressalis, Comparative Toxicogenomics Database, MeSH D002746

Interactions in context:
- Chlorpromazine inhibits the reaction [[Octopamine results in increased activity of OCTBETA2R protein] which results in increased abundance of Cyclic AMP] (PMID 22786641)
